Organism: Homo sapiens
Assembly: Heterotetramer

Components:
SYVN1 (E3 ubiquitin-protein ligase synoviolin, UniProt Q86TM6), 2 copies
ERLEC1 (Endoplasmic reticulum lectin 1, UniProt Q96DZ1), 1 copy
SEL1L (Protein sel-1 homolog 1, UniProt Q9UBV2), 1 copy

Disease: Implicated in the development of Neurodevelopmental disorder with poor growth, absent speech, progressive ataxia, and dysmorphic facies (NEDGSAF [OMIM:621067]), a severe autosomal recessive disorder with onset of symptoms in infancy. Affected individuals have poor overall growth (microcephaly, short stature), dysmorphic facies, delayed motor development with ataxic or spastic gait, and impaired intellectual development with absent speech; Associated with Neurodevelopmental disorder with hypotonia, poor growth, dysmorphic facies, and agammaglobulinemia (NEDHGFA, [OMIM:621068]), characterised by a severe, autosomal recessive disorder with onset in early infancy and characterized by general developmental delay, intellectual disability, absent speech, severe axial hypotonia, short stature, and microcephaly. Patients exhibit agammaglobulinemia with no mature B cells, resulting in recurrent upper and lower respiratory infections and early death.
EC: 2.3.2.27
PDB structures: 8KET, 8KES, 8KEV
EMDB maps: EMD-37168, EMD-37166
Evidence: physical interaction evidence used in manual assertion (ECO:0000353); emdb:EMD-37167
References: PMID 40562846, PMID 40593878

Complex: Luminal surveillance complex
Complex Portal accession: CPX-26656
Also called: HRD1 ubiquitin ligase complex; Erlectin-HRD1-TSA305 complex

Recognizes the protein determinant required for ER-associated degradation (ERAD) of mis-folded proteins, recruiting substrates to SYVN1-associated machinery, and activating downstream events that commit substrates for degradation. The complex recognizes misfolded glycoproteins independent of their glycosylation status and brings them to the downstream ubiquitination/extraction machinery. However the commitment step to destruction requires the lectin ERLEC1, which recognizes the glycan species found on terminally misfolded proteins. Failure of ERAD-mediated degradation leads to the accumulation of misfolded proteins in neurons, a pathological feature of neurodegenerative diseases, including Alzheimer’s disease, Parkinson’s and Amyotrophic Lateral Sclerosis. SYVN1-associated mutations have also been reported to cause embryonic lethality, developmental delay and other disorders post-birth.

Properties: SYVN1 mediates the degradation of ER luminal substrates and is stabilized by SEL1L. SEL1L serves as an adapter that interacts with ERLEC1 and facilitates the loading of misfolded glycoproteins onto SYVN1. ERLEC1 contains two MRH (IPR044865) domains, but MRH domains are not thought to contribute much to ERLEC1 interaction with SEL1L. The complex is thought to dynamically adapt to achieve substrate-specific degradation.

Gene Ontology: ERAD pathway (GO:0036503); luminal surveillance complex (GO:0034099); Hrd1p ubiquitin ligase complex (GO:0000836); ubiquitin protein ligase activity (GO:0061630); endoplasmic reticulum quality control compartment (GO:0044322)